Progress in Salicylic Acid-Dependent Signaling for Growth–Defense Trade-Off
Progress in Salicylic Acid-Dependent Signaling for Growth–Defense Trade-Off. Ching Chan. Cells. 2022 Oct;11(19):2985. PMC9563428, F1

Schematic summary of the connection between different environmental conditions and SA-dependent immunity. Plant growth depends on multiple environmental factors, including temperature, atmospheric CO2, and soil quality (nutrient status). These factors have also been found to modulate SA level and SA-dependent defense response against various pathogens. Notably, an NPR1-independent pathway exists in external factor-mediated protection, which potentially bypasses SA and the associated negative effect on plant growth. SA, salicylic acid; JA, jasmonic acid; NPR1, nonexpressor of pathoegenesis-related genes 1; PR, pathogenesis-related; Pip, pipecolic acid; NHP, N-hydroxy-pipecolic acid; SAR, systemic acquired resistance; eCO2, elevated CO2; P, phosphorus; N, nitrogen; PHR1, phosphate starvation response 1.
